Viperin (EC 2.-.-.-): catalytic mechanism

Viperin (Virus Inhibitory Protein, ER-associated, Iterferon-inducible) is a member of the radical S-adenosyl-l-methionine (SAM) superfamily of enzymes, which typically employ a 4Fe-4S cluster to reductively cleave SAM to initiate chemistry. It has been shown that expression of viperin causes an increase in the fluidity of lipid membranes so as to impede the budding of nascent viral particles from the membrane which inhibits the propagation of the infection. It is now known that viperin catalyses the reductive addition of a 5'-deoxyadenosyl radical to UDP-glucose in vitro.
Reference protein: S-adenosylmethionine-dependent nucleotide dehydratase RSAD2, Rsad2 (Q8CBB9) of Mus musculus (Mouse)
Reaction: UDP-D-glucose (CHEBI:18066) + water (CHEBI:15377) + 2 S-adenosyl-L-methionine (CHEBI:15414) => 5'-deoxyadenosine (CHEBI:17319) + hydroxide (CHEBI:16234) + 2 L-methionine (CHEBI:16643) + 5'-deoxyadenosyl-4-UDP glucose (CHEBI:X00670)

Catalytic residues:
- Cys84 (Cys84 in PDB 5vsm chain A): metal ligand
- Cys88 (Cys88 in PDB 5vsm chain A): metal ligand
- Cys91 (Cys91 in PDB 5vsm chain A): metal ligand

Mechanism proposal 1 (rating 2 of 3): The exact product and hence mechanism of this enzyme is not yet known. The enzyme is known to catalyse the reductive addition of a 5'-deoxyadenosyl radical to UDP-glucose (in vitro). Performing the reaction in the presence of D2O shows that the hydrogen atom added to the UDP-glucose substrate comes from the solvent. Two moles of SAM are required for activity and the crystal structure shows that the enzyme likely activates the catalytic SAM using the canonical activation mechanism.
Step 1. 
References: Structural studies of viperin, an antiviral radical SAM enzyme. (PMID:28607080); The radical-SAM enzyme Viperin catalyzes reductive addition of a 5'-deoxyadenosyl radical to UDP-glucose in vitro. (PMID:28752893); Cellular requirements for iron-sulfur cluster insertion into the antiviral radical SAM protein viperin. (PMID:28615450); Does Viperin Function as a Radical S-Adenosyl-l-methionine-dependent Enzyme in Regulating Farnesylpyrophosphate Synthase Expression and Activity? (PMID:27834682); Human Viperin Causes Radical SAM-Dependent Elongation of Escherichia coli, Hinting at Its Physiological Role. (PMID:28708394); The antiviral protein viperin is a radical SAM enzyme. (PMID:20176015); The presence of the iron-sulfur motif is important for the conformational stability of the antiviral protein, Viperin. (PMID:22363738); The role of viperin in the innate antiviral response. (PMID:24157441)
